Kinetic measurements of one enzymatic reaction
Homo sapiens: kynurenine---oxoglutarate transaminase (EC 2.6.1.7), AADAT (Q8N5Z0). Source: Substrate specificity and structure of human aminoadipate aminotransferase/kynurenine aminotransferase II (PMID 18620547).
  forward direction; cofactor Pyridoxal phosphate; rate law Michaelis-Menten; recombinant; pH 7.4, 37 °C; concentration(unknown compound) 0.04 mg/ml, Km(3-Mercaptopyruvate) 0.0028 ± 0.0005 M, kcat 3.592 ± 0.21 s^-1, concentration(Pyridoxal phosphate) 4e-05 M, concentration(L-Kynurenine) 0.01 M, kcat/Km(3-Mercaptopyruvate) 1295 M^-1 s^-1, concentration(3-Mercaptopyruvate) 0.00047 to 0.06 M

Reaction: 3-Mercaptopyruvate + L-Kynurenine <-> Unknown + 4-(2-Aminophenyl)-2,4-dioxobutanoate (SABIO-RK)
MetaNetX Reaction: MNXR132494